Automatic matches of the figure's words to Homo sapiens gene names (unchecked): GAB1, JAK1, JAK3, CD14, TIRAP, TRAF6, MYD88, BTK, TANK, TRADD, TRAF2
Automatic matches of the figure's words to Mus musculus gene names (unchecked): Gab1, ras, Jak1, Jak3, Cd14, Tirap, Traf6, Myd88, Btk, Tank, Rip, Tradd, Traf2

Caption: The signal transduction pathways targeting NF-κB are involved in building the Con A-induced AIH mouse model. Numerous inflammatory signals (such as IL-1β, IL-6, TNF-α, and some other pro-inflammatory cytokines) could give rise to the activation of IKKs and translocation of NF-κB dimers from the cytoplasm to the nucleus, through multiple signal transduction pathways, including “TLR signaling pathway”, “MAPK signaling pathway”, and “PI3K/Akt signaling pathway”. The nuclear translocation of NF-κB resulted in the synergistic expression of multiple inflammatory and innate immune genes eventually, involving IL-1β, IL-6, and TNF-α as well. Thus, IL-1β, IL-6, TNF-α, and NF-κB formed an amplifying feed-forward loop. (1) PI3K/Akt signaling pathway, (2) TLR-2 and 4 signaling pathway, (3) TNF-α signaling pathway, and (4) MAPK signaling pathway.
Paper: Concanavalin A-induced autoimmune hepatitis model in mice: Mechanisms and future outlook. Yang Liu, et al. Open Life Sci. 2022;17(1):91-101. PMC8886606, F2
Pathway figure: Concanavalin A-induced autoimmune hepatitis model in mice: Mechanisms and future outlook
